Caption: Two types of samples (Lung epithelial cells, SARS-CoV-2 infected lung epithelial cells) were collected from SARS-CoV-2 infected lung epithelial cells and both are included in the GSE147507 dataset. GSE147507 dataset contains a sample of SARS-CoV-2 infected lung epithelial cells and the TCGA-LIHC dataset contains hepatocellular carcinoma samples. R programming language was used to identify the Common DEGs from both datasets. From the common DEGs, GO identification, KEGG pathway, PPIs network, TF and miRNA analysis, hub gene identification and module analysis were designed and based on those analysis drug molecule identification was performed.
Paper: Target and drug predictions for SARS-CoV-2 infection in hepatocellular carcinoma patients. Luhong Wang, et al. PLoS One. 2022;17(5):e0269249. PMC9154116, F1
Pathway figure: Fundamental workflow for the current study
